Synthesis of bio-based N-containing compounds from biomass
Synthesis of bio-based N-containing compounds from biomass. Jianwei Ji, et al. Natl Sci Rev. 2025 Nov;12(11). PMC12636462, F4

Reaction pathways for the synthesis of N-containing compounds from (a) LA and (b) cellulose and 1,2-diol conversion; (c) possible pathway for the formation of quinoxalines

Possible Homo sapiens genes, matched automatically to the figure's text: PHN, PC, CALY
